Organism: Homo sapiens
Source: HGNC, mainclass

Members (5):
FBL, NOP56, NOP58, RRP9, SNU13

Category: U3 small nucleolar ribonucleoprotein